MNXR132093: palmitoyl-CoA hydrolase

Reaction: Clofibroyl-CoA + H2O = clofibrate + CoA
Not balanced or not checked.
Compounds:
- Clofibroyl-CoA (MNXM167456; sabiorkM:28903), C31H45ClN7O18P3S, charge 0, SMILES CC(C)(OC1=CC=C(Cl)C=C1)C(=O)SCCN=C(O)CCN=C(O)[C@H](O)C(C)(C)COP(=O)(O)OP(=O)(O)OC[C@H]1O[C@@H](N2C=NC3=C(N)N=CN=C32)[C@H](O)[C@@H]1OP(=O)(O)O
- H2O (WATER; mnx:WATER), H2O, charge 0, SMILES [H]O[H]
- clofibrate (MNXM47263; chebi:3750), C12H15ClO3, charge 0, SMILES CCOC(=O)C(C)(C)OC1=CC=C(Cl)C=C1
- CoA (MNXM727276; chebi:57287), C21H32N7O16P3S, charge -4, SMILES CC(C)(COP(=O)([O-])OP(=O)([O-])OC[C@H]1O[C@@H](N2C=NC3=C2N=CN=C3N)[C@H](O)[C@@H]1OP(=O)([O-])[O-])[C@@H](O)C(=O)NCCC(=O)NCCS
EC numbers: 3.1.2.2 (palmitoyl-CoA hydrolase)

The same reaction in each source database:
- SABIO-RK 13510: H2O + Clofibroyl-CoA = Coenzyme A + Clofibrate
